arbutamine
Rattus norvegicus, Comparative Toxicogenomics Database, MeSH C076559

Interactions in context:
- arbutamine binds to and results in increased activity of ADRB1 protein (PMID 8723169)
